Molecular changes of serous carcinogenesis
Ovarian serous carcinoma: recent concepts on its origin and carcinogenesis. Jie Li, et al. J Hematol Oncol. 2012;5:8-8. PMC3328281, F1

Molecular changes of serous carcinogenesis. Ovarian low-grade serous carcinoma (LG-SC) development starts from tubal epithelia, which invaginate into ovarian stroma to form ovarian epithelial inclusions (OEI). Further growth of OEI forms serous cystadenoma, serous borderline tumor, and LG-SC in a step-wise fashion. The most common molecular changes including KRAS, BRAF, or ERBB2 mutations are increased in this process as indicated in the upper panel. Chromosomal changes are more common prior to the development of LG-SC. In contrast to LG-SC, high-grade serous carcinoma (HG-SC) develops in a different pathway. It starts from tubal epithelia, then develop into latent precancer (p53 signature), precancer (tubal dysplasia), early cancer (serous intraepithelial carcinoma, STIC), and to full blown HG-SC. Within this process, the earliest molecular change is p53 gene mutation as indicated in the low panel. Other molecular changes are included in the figure, too. There are about 10% or less LG-SCs which can develop into HG-SC upon acquiring p53 mutation.

Candidate Homo sapiens genes, from OCR of the figure and alias matching: BRAF, ERBB2, KRAS, TP53, RB1, CDKN2A, CCNE1, AKT2, PIK3CA, DOCK4, BRCA1
